Pathway figure: The lipoxygenase pathway of leukotriene synthesis
Paper: Pharmacogenetics of asthma. A Fenech, et al. Br J Clin Pharmacol. 2002 Jan;53(1):3-15. PMC1874556, F2
Candidate Homo sapiens genes, from OCR of the figure and alias matching: LTA, ALOX5, ALOX5AP

Caption: The lipoxygenase pathway of leukotriene synthesis. HPETE: hydroperoxyeicosatetraenoic acid; LT: leukotriene; 5-LOX: 5-lipoxygenase; FLAP: 5-lipoxygenase activating protein; LTC4S: leukotriene C4 synthase.
